Receptor: Mertk
Organism: Mus musculus
Protein name: Tyrosine-protein kinase Mer

Ligands in cell-cell communication lists:
- Gas6 (Growth arrest-specific protein 6): listed by Baccin 2020, Cain 2020, CellChatDB v2, CellTalkDB, ConnectomeDB2025, Ding 2016, LIANA mouse consensus, NicheNet v1, OmniPath ligrecextra, Skelly 2018; GAS signalling; secreted signaling; inferred from the human pair; stimulation; secreted ligand; curators' verdict: not expressed; PMID 27801848, 24810144, 27049947, 29721990, 31614787, 25074926, 8939948, 9160883, 23331499
- Zp3 (Zona pellucida sperm-binding protein 3): listed by Baccin 2020, Cain 2020, LIANA mouse consensus, NicheNet v1, OmniPath ligrecextra, Skelly 2018; ecm ligand; curators' verdict: not expressed; PMID 7541556
- Pros1 (Vitamin K-dependent protein S): listed by CellChatDB v2, CellTalkDB, ConnectomeDB2025, LIANA mouse consensus, NicheNet v1; PROS signalling; secreted signaling; inferred from the human pair; predicted; PMID 34631419, 27049947, 31266785, 29871951, 25074926
- Lgals3 (Galectin-3): listed by CellTalkDB, ConnectomeDB2025; PMID 28500071, 35711472
- Pmch (Pro-MCH): listed by CellChatDB v2, LIANA mouse consensus; PMCH signalling; secreted signaling; PMID 30501104
- Tub (Tubby protein): listed by CellChatDB v2, ConnectomeDB2025; TULP signalling; secreted signaling; PMID 20978475, 20978472
- Tulp1 (Tubby-related protein 1): listed by CellChatDB v2, ConnectomeDB2025; TULP signalling; secreted signaling; PMID 20978474, 20978472
- A0A2I3BRE5: listed by OmniPath ligrecextra; PMID 35711472